RIC3 (Homo sapiens): relations recorded in Comparative Toxicogenomics Database
This database curates links between chemicals and genes. Its gene-to-gene pairs are inferred by rule, often only because both genes are linked to the same chemical, so the cited papers may not show a direct effect.

RIC3 has its state changed by CYP1A2 [PMID 1302044, 18951874, 31132250]; CYP2E1 [PMID 1302044, 18951874].
RIC3 is affected by Arsenic [PMID 25304211]; CGP 52608 [PMID 28238834]; N(alpha)-methyl-L-tryptophan [PMID 31054353]; N-Nitrosopyrrolidine [PMID 32234424]; arsenite(3-) [PMID 23974009]; benzo[a]pyrene [PMID 27901495]; copper(II) sulfate [PMID 19549813]; doxorubicin [PMID 29803840]; fonofos [PMID 22847954]; paracetamol [PMID 29067470]; parathion [PMID 22847954]; sodium arsenite [PMID 34032870, 37682722]; sunitinib [PMID 31533062]; terbufos [PMID 22847954]; testosterone [PMID 33359661]; theophylline.
RIC3 is in a complex with RORA.